Organism: Homo sapiens

Ligands in cell-cell communication lists:
ACE2 (Angiotensin-converting enzyme 2): listed by CellTalkDB, NicheNet v2, OmniPath ligrecextra; PMID 22677001, 32500793, 36057605, 34189428, 37684251, 32132184, 34433803, 33737693
L-Glutamine: listed by MEBOCOST; metabolite transporter; PMID 26724577

Receptor: SLC6A19
Protein name: Sodium-dependent neutral amino acid transporter B(0)AT1